Inada2009_AtrioventricularNode_AtrioNodalCell (BioModels MODEL1006230082)

Publication: PMID 19843444

This a model from the article:
One-dimensional mathematical model of the atrioventricular node including atrio-nodal, nodal, and nodal-his cells.
Inada S, Hancox JC, Zhang H, Boyett MR. Biophys J 2009 Oct 21;97(8):2117-27 19843444 ,
Abstract:
Mathematical models are a repository of knowledge as well as research and teaching tools. Although action potential models have been developed for most regions of the heart, there is no model for the atrioventricular node (AVN). We have developed action potential models for single atrio-nodal, nodal, and nodal-His cells. The models have the same action potential shapes and refractoriness as observed in experiments. Using these models, together with models for the sinoatrial node (SAN) and atrial muscle, we have developed a one-dimensional (1D) multicellular model including the SAN and AVN. The multicellular model has slow and fast pathways into the AVN and using it we have analyzed the rich behavior of the AVN. Under normal conditions, action potentials were initiated in the SAN center and then propagated through the atrium and AVN. The relationship between the AVN conduction time and the timing of a premature stimulus (conduction curve) is consistent with experimental data. After premature stimulation, atrioventricular nodal reentry could occur. After slow pathway ablation or block of the L-type Ca(2+) current, atrioventricular nodal reentry was abolished. During atrial fibrillation, the AVN limited the number of action potentials transmitted to the ventricle. In the absence of SAN pacemaking, the inferior nodal extension acted as the pacemaker. In conclusion, we have developed what we believe is the first detailed mathematical model of the AVN and it shows the typical physiological and pathophysiological characteristics of the tissue. The model can be used as a tool to analyze the complex structure and behavior of the AVN.
This model was taken from the CellML repository and automatically converted to SBML.
The original model was: Inada S, Hancox JC, Zhang H, Boyett MR. (2009) - version=1.0
The original CellML model was created by:
Penny Noble
The University of Oxford


Rules and equations
- d(V_membrane)/dt = (-(i_Na + i_CaL + i_to + i_Kr + i_f + i_st + i_K1 + i_NaCa + i_p + i_b + i_ACh + i_Stim)) / C
- d(y)/dt = (y_inf - y) / tau_y
- d(paf)/dt = (paf_infinity - paf) / tau_paf
- d(pas)/dt = (pas_infinity - pas) / tau_pas
- d(pik)/dt = (pik_infinity - pik) / tau_pik
- d(m)/dt = alpha_m * (1 - m) - beta_m * m
- d(h1)/dt = (h1_inf - h1) / tau_h1
- d(h2)/dt = (h2_inf - h2) / tau_h2
- d(d)/dt = (d_inf - d) / tau_d
- d(f)/dt = (f_inf - f) / tau_f
- d(f2)/dt = (f2_inf - f2) / tau_f2
- d(r)/dt = (r_infinity - r) / tau_r
- d(q_fast)/dt = (qfast_infinity - q_fast) / tau_qfast
- d(q_slow)/dt = (qslow_infinity - q_slow) / tau_qslow
- d(qa)/dt = (qa_infinity - qa) / tau_qa
- d(qi)/dt = (qi_infinity - qi) / tau_qi
- d(achf)/dt = alpha_achf * (1 - achf) - beta_achf * achf
- d(achs)/dt = alpha_achs * (1 - achs) - beta_achs * achs
- d(Ca_up)/dt = i_up - i_tr * V_rel / V_up
- d(Ca_rel)/dt = i_tr - i_rel - 10 * diff_f_CQ
- d(Cai)/dt = (i_diff * V_sub - i_up * V_up) / Vi - (0.045 * diff_f_CMi + 0.031 * diff_f_TC + 0.062 * diff_f_TMC)
- d(Casub)/dt = ((-(i_CaL - 2 * i_NaCa)) / (2 * F) + i_rel * V_rel) / V_sub - i_diff - 0.045 * diff_f_CMs - 0.031 / 1.2 * diff_f_CSL
- d(f_TC)/dt = diff_f_TC
- d(f_TMC)/dt = diff_f_TMC
- d(f_TMM)/dt = diff_f_TMM
- d(f_CMi)/dt = diff_f_CMi
- d(f_CMs)/dt = diff_f_CMs
- d(f_CQ)/dt = diff_f_CQ
- d(f_CSL)/dt = diff_f_CSL
- i_Stim = {stim_amplitude if time >= stim_start and time <= stim_end and time - stim_start - floor((time - stim_start) / stim_period) * stim_period <= stim_duration; otherwise 0}
- RTONF = R * T / F
- i_f = y * g_f * (V_membrane - (-30))
- y_inf = 1 / (1 + exp((V_hyperpolarising_activated_current_y_gate + 83.19 - (-7.2) * ACh_hyperpolarising_activated_current_y_gate^0.69 / (1.26^0.69 + ACh_hyperpolarising_activated_current_y_gate^0.69)) / 13.56))
- tau_y = 0.25 + 2 * exp((-(V_hyperpolarising_activated_current_y_gate + 70)^2) / 500)
- E_K_rapid_delayed_rectifier_potassium_current = RTONF * ln(Kc / Ki)
- i_Kr = g_Kr * (0.9 * paf + 0.1 * pas) * pik * (V_membrane - E_K_rapid_delayed_rectifier_potassium_current)
- paf_infinity = 1 / (1 + exp((V_rapid_delayed_rectifier_potassium_current_paf_gate + 10.22) / (-8.5)))
- tau_paf = 1 / (17 * exp(0.0398 * V_rapid_delayed_rectifier_potassium_current_paf_gate) + 0.211 * exp((-0.051) * V_rapid_delayed_rectifier_potassium_current_paf_gate))
- pas_infinity = 1 / (1 + exp((V_rapid_delayed_rectifier_potassium_current_pas_gate + 10.22) / (-8.5)))
- tau_pas = 0.33581 + 0.90673 * exp((-(V_rapid_delayed_rectifier_potassium_current_pas_gate + 10)^2) / 988.05)
- pik_infinity = 1 / (1 + exp((V_rapid_delayed_rectifier_potassium_current_pik_gate + 4.9) / 15.14)) * (1 - 0.3 * exp((-V_rapid_delayed_rectifier_potassium_current_pik_gate^2) / 500))
- alpha_pik = 92.01 * exp((-0.0183) * V_rapid_delayed_rectifier_potassium_current_pik_gate)
- beta_pik = 603.6 * exp(0.00942 * V_rapid_delayed_rectifier_potassium_current_pik_gate)
- tau_pik = 1 / (alpha_pik + beta_pik)
- g_K1_prime = g_K1 * (0.5 + 0.5 / (1 + exp((V_membrane + 30) / 5)))
- i_K1 = g_K1_prime * (Kc / (Kc + 0.59))^3 * (V_membrane + 81.9) / (1 + exp(1.393 * (V_membrane + 81.9 + 3.6) / RTONF))
- i_b = g_b * (V_membrane - E_b)
- i_p = I_p * (Nai / (5.64 + Nai))^3 * (Kc / (0.621 + Kc))^2 * 1.6 / (1.5 + exp((-(V_membrane + 60)) / 40))
- do = 1 + Cao / Kco * (1 + exp(Qco * V_membrane / RTONF)) + Nao / K1no + Nao^2 / (K1no * K2no) + Nao^3 / (K1no * K2no * K3no)
- k32 = exp(Qn * V_membrane / (2 * RTONF))
- k23 = (Nao^2 / (K1no * K2no) + Nao^3 / (K1no * K2no * K3no)) * exp((-Qn) * V_membrane / (2 * RTONF)) / do
- k21 = Cao / Kco * exp((-Qco) * V_membrane / RTONF) / do
- k34 = Nao / (K3no + Nao)
- di = 1 + Casub / Kci * (1 + exp((-Qci) * V_membrane / RTONF) + Nai / Kcni) + Nai / K1ni + Nai^2 / (K1ni * K2ni) + Nai^3 / (K1ni * K2ni * K3ni)
- k41 = exp((-Qn) * V_membrane / (2 * RTONF))
- k14 = (Nai^2 / (K1ni * K2ni) + Nai^3 / (K1ni * K2ni * K3ni)) * exp(Qn * V_membrane / (2 * RTONF)) / di
- k12 = Casub / Kci * exp((-Qci) * V_membrane / RTONF) / di
- k43 = Nai / (K3ni + Nai)
- x1 = k41 * k34 * (k23 + k21) + k21 * k32 * (k43 + k41)
- x2 = k32 * k43 * (k14 + k12) + k41 * k12 * (k34 + k32)
- x3 = k14 * k43 * (k23 + k21) + k12 * k23 * (k43 + k41)
- x4 = k23 * k34 * (k14 + k12) + k14 * k21 * (k34 + k32)
- i_NaCa = kNaCa * (x2 * k21 - x1 * k12) / (x1 + x2 + x3 + x4)
- E_Na = RTONF * ln(Nao / Nai)
- i_Na = g_Na * m^3 * (0.635 * h1 + 0.365 * h2) * Nao * V_membrane * F / RTONF * (exp((V_membrane - E_Na) / RTONF) - 1) / (exp(V_membrane / RTONF) - 1)
- E0_m = V_fast_sodium_current_m_gate + 44.4
- alpha_m = {(-460) * (-12.673) / exp(E0_m / (-12.673)) if abs(E0_m) < delta_m; otherwise (-460) * E0_m / (exp(E0_m / (-12.673)) - 1)}
- beta_m = 18400 * exp(E0_m / (-12.673))
- alpha_h1 = 44.9 * exp((V_fast_sodium_current_h1_gate + 66.9) / (-5.57))
- beta_h1 = 1491 / (1 + 323.3 * exp((V_fast_sodium_current_h1_gate + 94.6) / (-12.9)))
- h1_inf = alpha_h1 / (alpha_h1 + beta_h1)
- tau_h1 = 0.03 / (1 + exp((V_fast_sodium_current_h1_gate + 40) / 6)) + 0.00035
- alpha_h2 = 44.9 * exp((V_fast_sodium_current_h2_gate + 66.9) / (-5.57))
- beta_h2 = 1491 / (1 + 323.3 * exp((V_fast_sodium_current_h2_gate + 94.6) / (-12.9)))
- h2_inf = alpha_h2 / (alpha_h2 + beta_h2)
- tau_h2 = 0.12 / (1 + exp((V_fast_sodium_current_h2_gate + 60) / 2)) + 0.00295
- i_CaL = g_CaL * d * (0.675 * f + 0.325 * f2) * (V_membrane - E_CaL) * (1 - i_ACh * ACh_acetylcholine_sensitive_current / (0.9 + ACh_acetylcholine_sensitive_current) / 1)
- alpha_d = (-26.12) * (V_L_type_calcium_current_d_gate + 35) / (exp((V_L_type_calcium_current_d_gate + 35) / (-2.5)) - 1) + (-78.11) * V_L_type_calcium_current_d_gate / (exp((-0.208) * V_L_type_calcium_current_d_gate) - 1)
- beta_d = 10.52 * (V_L_type_calcium_current_d_gate - 5) / (exp(0.4 * (V_L_type_calcium_current_d_gate - 5)) - 1)
- d_inf = 1 / (1 + exp((V_L_type_calcium_current_d_gate - (-3.2 + act_shift)) / slope_factor_act))
- tau_d = 1 / (alpha_d + beta_d)
- f_inf = 1 / (1 + exp((V_L_type_calcium_current_f_gate - (-24 + inact_shift_L_type_calcium_current_f_gate)) / 6.31))
- tau_f = 0.01 + 0.1539 * exp((-(V_L_type_calcium_current_f_gate + 40)^2) / 185.67)
- f2_inf = 1 / (1 + exp((V_L_type_calcium_current_f2_gate - (-24 + inact_shift_L_type_calcium_current_f2_gate)) / 6.31))
- tau_f2 = 0.06 + 0.48076 * 2.25 * exp((-(V_L_type_calcium_current_f2_gate - (-40))^2) / 138.04)
- i_to = g_to * r * (0.45 * q_fast + 0.55 * q_slow) * (V_membrane - E_K_transient_outward_potassium_current)
- E_K_transient_outward_potassium_current = RTONF * ln(Kc / Ki)
- r_infinity = 1 / (1 + exp((V_transient_outward_potassium_current_r_gate - 7.44) / (-16.4)))
- tau_r = 0.596 + 3.118 / (1.037 * exp(0.09 * (V_transient_outward_potassium_current_r_gate + 30.61)) + 0.396 * exp((-0.12) * (V_transient_outward_potassium_current_r_gate + 23.84)))
- qfast_infinity = 1 / (1 + exp((V_transient_outward_potassium_current_qfast_gate + 33.8) / 6.12))
- tau_qfast = 12.66 + 4.72716 / (1 + exp((V_transient_outward_potassium_current_qfast_gate + 154.5) / 23.96))
- qslow_infinity = 1 / (1 + exp((V_transient_outward_potassium_current_qslow_gate + 33.8) / 6.12))
- tau_qslow = 0.1 + 4 * exp((-(V_transient_outward_potassium_current_qslow_gate + 65)^2) / 500)
- i_st = g_st * qa * qi * (V_membrane - E_st)
- qa_infinity = 1 / (1 + exp((V_sustained_outward_potassium_current_qa_gate - (-49.1)) / (-8.98)))
- alpha_qa = 1 / (0.15 * exp((-V_sustained_outward_potassium_current_qa_gate) / 11) + 0.2 * exp((-V_sustained_outward_potassium_current_qa_gate) / 700))
- beta_qa = 1 / (16 * exp(V_sustained_outward_potassium_current_qa_gate / 8) + 15 * exp(V_sustained_outward_potassium_current_qa_gate / 50))
- tau_qa = 0.001 / (alpha_qa + beta_qa)
- alpha_qi = 0.1504 / (3100 * exp(V_sustained_outward_potassium_current_qi_gate / 13) + 700 * exp(V_sustained_outward_potassium_current_qi_gate / 70))
- beta_qi = 0.1504 / (95 * exp((-V_sustained_outward_potassium_current_qi_gate) / 10) + 50 * exp((-V_sustained_outward_potassium_current_qi_gate) / 700)) + 0.000229 / (1 + exp((-V_sustained_outward_potassium_current_qi_gate) / 5))
- qi_infinity = alpha_qi / (alpha_qi + beta_qi)
- tau_qi = 0.001 / (alpha_qi + beta_qi)
- g_ACh = g_ACh_max * achf * achs * ACh_acetylcholine_sensitive_current^1.5 / (K_ACh^1.5 + ACh_acetylcholine_sensitive_current^1.5)
- i_ACh = g_ACh * Kc / (10 + Kc) * (V_membrane - E_K_rapid_delayed_rectifier_potassium_current) / (1 + exp((V_membrane - E_K_rapid_delayed_rectifier_potassium_current - 140) / (2.5 * RTONF)))
- beta_achf = 120 / (1 + exp((-(V_acetylcholine_sensitive_current_achf_gate + 50)) / 15))
- beta_achs = 5.82 / (1 + exp((-(V_acetylcholine_sensitive_current_achs_gate + 50)) / 15))
- i_diff = (Casub - Cai) / 0.04
- i_up = 5 / (1 + K_up / Cai)
- i_tr = (Ca_up - Ca_rel) / tau_tr
- i_rel = P_rel * (Ca_rel - Casub) / (1 + (0.0012 / Casub)^2)
- V_up = 0.0116 * V_cell
- V_rel = 0.0012 * V_cell
- Vi = 0.46 * V_cell - V_sub
- V_sub = 0.01 * V_cell
- diff_f_TC = 88.8 * Cai * (1 - f_TC) - 0.446 * f_TC
- diff_f_TMC = 227.7 * Cai * (1 - f_TMC - f_TMM) - 0.00751 * f_TMC
- diff_f_TMM = 2.277 * 2.5 * (1 - f_TMC - f_TMM) - 0.751 * f_TMM
- diff_f_CMi = 227.7 * Cai * (1 - f_CMi) - 0.542 * f_CMi
- diff_f_CMs = 227.7 * Casub * (1 - f_CMs) - 0.542 * f_CMs
- diff_f_CQ = 0.534 * Ca_rel * (1 - f_CQ) - 0.445 * f_CQ
- diff_f_CSL = 0.001 * (115 * Casub * (1 - f_CSL) - 1000 * f_CSL)

Parameters
V_membrane (V) = -71.5535; R = 8314.47; T = 310; F = 96485.3; C = 4e-05; stim_start = 0.1; stim_end = 99999; stim_period = 1; stim_duration = 0.001; stim_amplitude = -2; g_f = 0; y = 0.231893
V_hyperpolarising_activated_current_y_gate (V); time_hyperpolarising_activated_current_y_gate (time); ACh_hyperpolarising_activated_current_y_gate (ACh); g_Kr = 0.0015; paf = 0.000907827; time_rapid_delayed_rectifier_potassium_current_paf_gate (time); V_rapid_delayed_rectifier_potassium_current_paf_gate (V); pas = 0.00289901; time_rapid_delayed_rectifier_potassium_current_pas_gate (time); V_rapid_delayed_rectifier_potassium_current_pas_gate (V); pik = 0.98789; time_rapid_delayed_rectifier_potassium_current_pik_gate (time)
V_rapid_delayed_rectifier_potassium_current_pik_gate (V); g_K1 = 0.0125; g_b = 0.0018; E_b = -52.5; I_p = 0.0246; kNaCa = 5.916; Qci = 0.1369; Qn = 0.4315; Qco = 0; Kci = 0.0207; K1ni = 395.3; K2ni = 2.289
K3ni = 26.44; Kcni = 26.44; K3no = 4.663; K1no = 1628; K2no = 561.4; Kco = 3.663; g_Na = 5e-07; m = 0.0104794; V_fast_sodium_current_m_gate (V); time_fast_sodium_current_m_gate (time); delta_m = 1e-05; h1 = 0.792211
V_fast_sodium_current_h1_gate (V); time_fast_sodium_current_h1_gate (time); h2 = 0.788348; V_fast_sodium_current_h2_gate (V); time_fast_sodium_current_h2_gate (time); g_CaL = 0.0185; E_CaL = 62.5; d = 3.22867e-05; V_L_type_calcium_current_d_gate (V); time_L_type_calcium_current_d_gate (time); act_shift = 0; slope_factor_act = -6.61
f = 0.998822; V_L_type_calcium_current_f_gate (V); time_L_type_calcium_current_f_gate (time); inact_shift_L_type_calcium_current_f_gate (inact_shift) = -5; f2 = 0.998815; V_L_type_calcium_current_f2_gate (V); time_L_type_calcium_current_f2_gate (time); inact_shift_L_type_calcium_current_f2_gate (inact_shift) = -5; g_to = 0.02; r = 0.00802881; V_transient_outward_potassium_current_r_gate (V); time_transient_outward_potassium_current_r_gate (time)
q_fast = 0.995494; V_transient_outward_potassium_current_qfast_gate (V); time_transient_outward_potassium_current_qfast_gate (time); q_slow = 0.547967; V_transient_outward_potassium_current_qslow_gate (V); time_transient_outward_potassium_current_qslow_gate (time); E_st = -37.4; g_st = 0; qa = 0.0758461; V_sustained_outward_potassium_current_qa_gate (V); time_sustained_outward_potassium_current_qa_gate (time); qi = 0.943346
V_sustained_outward_potassium_current_qi_gate (V); time_sustained_outward_potassium_current_qi_gate (time); g_ACh_max = 0.0198; ACh_acetylcholine_sensitive_current (ACh) = 0; K_ACh = 0.00035; achf = 0.760266; alpha_achf = 73.1; time_acetylcholine_sensitive_current_achf_gate (time); V_acetylcholine_sensitive_current_achf_gate (V); achs = 0.764665; alpha_achs = 3.7; time_acetylcholine_sensitive_current_achs_gate (time)
V_acetylcholine_sensitive_current_achs_gate (V); Nao = 140; Nai = 8; Cao = 2; Cai = 3.1043e-05; Casub = 2.86963e-05; V_cell = 4.39823e-06; Ca_up = 0.667221; Ca_rel = 0.557459; P_rel = 1805.6; K_up = 0.0006; tau_tr = 0.06
f_TC = 0.00615578; f_TMC = 0.112201; f_TMM = 0.784309; f_CMi = 0.0128957; f_CMs = 0.0119202; f_CQ = 0.400684; f_CSL = 8.91124e-06; Kc = 5.4; Ki = 140